nystatin biosynthesis (MetaCyc pathway; reactions matched in BKMS-react)

1. GDP-mycosamine + demycosaminyl-nystatin = nystatin A1 + GDP + H+
   enzyme:  (EC 2.4.1)
   note: natural substrates
   ids: MetaCyc RXN-16251
2. decarboxy-demycosaminyl-nystatin + NADPH + H+ + dioxygen = demycosaminyl-nystatin + NADP+ + H2O
   enzyme:  (EC 1.14.13)
   note: natural substrates
   ids: MetaCyc RXN-16252
3. decarboxy-dehydroxy-demycosaminyl-nystatin + dioxygen + NADPH + H+ = decarboxy-demycosaminyl-nystatin + H2O + NADP+
   enzyme:  (EC 1.14.13)
   note: natural substrates
   ids: MetaCyc RXN-16254
4. acetyl-CoA + malonyl-CoA + (S)-methylmalonyl-CoA + NADPH + H+ = decarboxy-dehydroxy-demycosaminyl-nystatin + coenzyme A + CO2 + H2O + NADP+
   enzyme:  (EC 2.3.1)
   note: natural substrates
   ids: MetaCyc RXN-16253
Gene names in square brackets are Swiss-Prot proteins with that EC number.